vacuolin-1
Homo sapiens, Comparative Toxicogenomics Database, MeSH C503870

Vacuolin-1 results in decreased activity of protein:
- PIKFYVE (PMID 32764148)
